Atenolol Action Pathway
Source: PathBank, through Pathway Commons. Organism: Homo sapiens.
Genes (45): ABCC8, ABCC9, ALG10B, ATP1A1, ATP1A2, ATP1A3, ATP1A4, ATP1B1, ATP1B2, ATP1B3, CACNA1C, CACNA1G, CACNA1H, CACNA2D2, CACNB1, DLG1, FXYD2, HCN4, KCNA5, KCND3, KCNE1, KCNE2, KCNH2, KCNIP2, KCNJ11, KCNJ2, KCNJ3, KCNJ4, KCNJ5, KCNJ8, KCNK1, KCNQ1, RYR2, SCN5A, SCNN1A, SCNN1B, SCNN1D, SCNN1G, SLC8A1, SNTA1, SNTB1, SNTB2, TPM1, TPM2, TRPV5
Small molecules (3): calcium(2+); potassium(1+); sodium(1+)
Pathway Commons derived these pairs by rule from the database's reactions. Any PMIDs belong to those reactions, and may not test the pair.

Relations between its molecules:
Each of ABCC8, ABCC9, KCNA5, KCND3, KCNE1, KCNE2, KCNH2, KCNIP2, KCNJ11, KCNJ2, KCNJ3, KCNJ4, KCNJ5, KCNJ8, KCNK1, KCNQ1 catalyses a step that precedes the step catalysed by ATP1A1, ATP1A2, ATP1A3, ATP1A4, ATP1B1, ATP1B2, ATP1B3, FXYD2 [PMID 2430951, 2477373, 2559024, 2838329, 8798450, 8918259 and 64 more]; HCN4.
Each of ALG10B, SNTA1, SNTB1, SNTB2 catalyses a step that precedes the step catalysed by ATP1A1, ATP1A2, ATP1A3, ATP1A4, ATP1B1, ATP1B2, ATP1B3, FXYD2, HCN4.
Each of ATP1A1, ATP1A2, ATP1A3, ATP1A4, ATP1B1, ATP1B2, ATP1B3, FXYD2 catalyses a step that precedes the step catalysed by ABCC8, ABCC9, KCNA5, KCND3, KCNE1, KCNE2, KCNH2, KCNIP2, KCNJ11, KCNJ2, KCNJ3, KCNJ4, KCNJ5, KCNJ8, KCNK1, KCNQ1 [PMID 2430951, 2477373, 2559024, 2838329, 8798450, 8918259 and 64 more]; ALG10B, SNTA1, SNTB1, SNTB2; DLG1, SCN5A, SCNN1A, SCNN1B, SCNN1D, SCNN1G [PMID 1309946, 1325650, 2430951, 2477373, 2559024, 2838329 and 51 more]; SLC8A1 [PMID 1374913, 2430951, 2477373, 2559024, 2838329, 8021246 and 12 more].
Each of CACNA1C, CACNA2D2, CACNB1, TRPV5 catalyses a step that precedes the step catalysed by RYR2; SLC8A1 [PMID 1309948, 1374913, 2457808, 2844759, 5961668, 6218823 and 54 more].
Each of CACNA1G, CACNA1H catalyses a step that precedes the step catalysed by RYR2, SLC8A1.
Each of DLG1, SCN5A, SCNN1A, SCNN1B, SCNN1D, SCNN1G catalyses a step that precedes the step catalysed by ATP1A1, ATP1A2, ATP1A3, ATP1A4, ATP1B1, ATP1B2, ATP1B3, FXYD2 [PMID 1309946, 1325650, 2430951, 2477373, 2559024, 2838329 and 51 more]; HCN4.
HCN4 catalyses a step that precedes the step catalysed by ABCC8, ALG10B, DLG1, KCNA5, KCND3, KCNE1, KCNE2, KCNH2, KCNIP2, KCNJ2, KCNJ3, KCNJ4, KCNJ5, KCNJ8, KCNK1, KCNQ1, SCN5A, SCNN1A, SCNN1B, SCNN1D, SCNN1G, SLC8A1, SNTA1, SNTB1, SNTB2; ABCC9, KCNJ11 [PMID 9023774, 9230439, 9452476, 9831708, 10025409, 10219239 and 55 more].
SLC8A1 catalyses a step that precedes the step catalysed by ATP1A1, ATP1A2, ATP1A3, ATP1A4, ATP1B1, ATP1B2, ATP1B3, FXYD2 [PMID 1374913, 2430951, 2477373, 2559024, 2838329, 8021246 and 12 more]; CACNA1C, CACNA2D2, CACNB1, TRPV5 [PMID 1309948, 1374913, 2457808, 2844759, 5961668, 6218823 and 54 more]; CACNA1G, CACNA1H, HCN4.
Each of ABCC8, ABCC9, KCNA5, KCND3, KCNE1, KCNE2, KCNH2, KCNIP2, KCNJ11, KCNJ2, KCNJ3, KCNJ4, KCNJ5, KCNJ8, KCNK1, KCNQ1 controls transport of the chemical potassium(1+) [PMID 9023774, 9230439, 9452476, 9831708, 10025409, 10219239 and 51 more].
Each of ALG10B, DLG1 controls transport of the chemical potassium(1+).
Each of ATP1A1, ATP1A2, ATP1A3, ATP1A4, ATP1B1, ATP1B2, ATP1B3 controls transport of the chemical sodium(1+) [PMID 2430951, 2477373, 2559024, 2838329, 8798450, 8918259 and 7 more]; potassium(1+) [PMID 2430951, 2477373, 2559024, 2838329, 8798450, 8833915 and 10 more].
Each of CACNA1C, CACNA2D2 controls transport of the chemical calcium(2+) [PMID 1309948, 2457808, 2844759, 5961668, 6218823, 7641683 and 63 more].
Each of CACNA1G, CACNA1H controls transport of the chemical calcium(2+).
Each of CACNB1, TRPV5 controls transport of the chemical calcium(2+) [PMID 1309948, 2457808, 2844759, 5961668, 6218823, 8107964 and 49 more].
FXYD2 controls transport of the chemical potassium(1+), sodium(1+) [PMID 2430951, 2477373, 2559024, 2838329, 8798450, 8918259 and 7 more].
HCN4 controls transport of the chemical sodium(1+); potassium(1+) [PMID 9023774, 9230439, 9452476, 9831708, 10025409, 10219239 and 51 more].
RYR2 controls transport of the chemical calcium(2+) [PMID 2298749, 2321095, 2536303, 7588753, 8809036, 9395096 and 10 more].
Each of SCN5A, SCNN1A, SCNN1B, SCNN1D, SCNN1G controls transport of the chemical sodium(1+) [PMID 1309946, 1325650, 7720699, 8626462, 8987816, 9037075 and 38 more].
SLC8A1 controls transport of the chemical calcium(2+), sodium(1+) [PMID 1374913, 8021246, 12406570, 20298697, 26421717].
Each of SNTA1, SNTB1, SNTB2 controls transport of the chemical sodium(1+).
Found in complexes with one another: ATP1A1, ATP1A2, ATP1A3, ATP1A4, ATP1B1, ATP1B2, ATP1B3, FXYD2 [PMID 14681455, 18075585, 19542013, 21228272, 25772291, 35803952 and 1 more].
Found in complexes with one another: ABCC8, ABCC9, KCNJ11, KCNJ8 [PMID 9182806, 9382894, 9488482, 9831708, 10194514, 14681455 and 6 more].
Found in complexes with one another: SCN5A, SNTA1, SNTB1, SNTB2 [PMID 14681455, 19899002, 29068540].
Found in complexes with one another: ALG10B, KCNE2, KCNH2 [PMID 10219239, 14681455].
Found in complexes with one another: CACNA1C, CACNA2D2, CACNB1.
Found in complexes with one another: CACNA1G, CACNA1H.
Found in complexes with one another: DLG1, KCNA5.
Found in complexes with one another: KCND3, KCNIP2.
Found in complexes with one another: KCNE1, KCNQ1 [PMID 12623297, 14681455, 20974964, 25037568].
Found in complexes with one another: KCNJ2, KCNJ4.
Found in complexes with one another: KCNJ3, KCNJ5 [PMID 9478984, 9765280, 14681455].
Found in complexes with one another: TPM1, TPM2.